# AzrR regulon

Organism: Shewanella sediminis HAW-EB3
Source: RegPrecise 3
Regulator type: Transcription factor
Regulation mode: repressor
Size: 4 genes in 2 operons
Method: comparative genomics reconstruction; positions are relative to the first gene's start codon

Regulated operons:
- azrR. Site: CTTTACTAAATGTTGTAAAG at -99 (score 6.3). Genes: azrR (Ssed_0995): putative transcriptional regulator of azoreductase, AsnC family.
- azr-Sden_0935-SO3586. Site: CTTTACAACATTTAGTAAAG at -64 (score 6.3). Genes: azr (Ssed_0994): NADPH-dependent FMN reductase; Sden_0935 (Ssed_0993): Glyoxalase/dioxygenase superfamily protein; SO3586 (Ssed_0992): Glyoxalase family protein.

Biological process: Superoxide stress response
Effector: Paraquat
Regulator family: [Other]
Regulator locus tag: Ssed_0995
Regulog: AzrR - Shewanellaceae
